# NPAS3 (neuronal PAS domain protein 3)

Organism: Homo sapiens
Source: TRRUST v2
Content: regulatory links found by sentence-based text mining and checked by hand

Targets, direction not stated (1):
- VGF (VGF nerve growth factor inducible): PMID 21709683
